An enzyme

Reaction:
(7R)-7-(4-carboxybutanamido)cephalosporanate + H2O = (7R)-7-aminocephalosporanate + glutarate

Reactions in KEGG:
(7R)-7-(4-Carboxybutanamido)cephalosporanate + H2O <=> 7-Aminocephalosporanic acid + Glutarate (R07402)

Substrates:
(7R)-7-(4-carboxybutanamido)cephalosporanate; H2O

Products:
(7R)-7-aminocephalosporanate; glutarate

Pathways:
Penicillin and cephalosporin biosynthesis (map00311)
Biosynthesis of secondary metabolites (map01110)

The enzyme described above: glutaryl-7-aminocephalosporanic-acid acylase
EC 3.5.1.93
Class: Hydrolases > Acting on carbon-nitrogen bonds, other than peptide bonds > In linear amides
Systematic name: (7R)-7-(4-carboxybutanamido)cephalosporanate amidohydrolase
Also called: 7beta-(4-carboxybutanamido)cephalosporanic acid acylase; cephalosporin C acylase; glutaryl-7-ACA acylase; CA; GCA; GA; cephalosporin acylase; glutaryl-7-aminocephalosporanic acid acylase; GL-7-ACA acylase

Comment:
Forms 7-aminocephalosporanic acid, a key intermediate in the synthesis of cephem antibiotics. It reacts only weakly with cephalosporin C.

Orthologs:
glutaryl-7-aminocephalosporanic-acid acylase (gca, K12748)

History:
EC 3.5.1.93 created 2005

References:
Ishii Y et al. High-level production, chemical modification and site-directed mutagenesis of a cephalosporin C acylase from Pseudomonas strain N176. Eur J Biochem 230:773-8 (1995) PMID:7607251
Kinoshita T et al. Crystallization and preliminary X-ray analysis of cephalosporin C acylase from Pseudomonas sp. strain N176. Acta Crystallogr D Biol Crystallogr 56 ( Pt 4):458-9 (2000) PMID:10739919
Monti D et al. Characterization of an industrial biocatalyst: immobilized glutaryl-7-ACA acylase. Biotechnol Bioeng 70:239-44 (2000) PMID:10972935
Kwon TH et al. Crystallization and preliminary X-Ray diffraction analysis of glutaryl-7-aminocephalosporanic acid acylase from Pseudomonas sp. GK16. J Struct Biol 131:79-81 (2000) PMID:10945972
Kim Y et al. The 2.0 A crystal structure of cephalosporin acylase. Structure 8:1059-68 (2000) PMID:11080627
Huang X et al. Affinity alkylation of the Trp-B4 residue of the beta -subunit of the glutaryl 7-aminocephalosporanic acid acylase of Pseudomonas sp. 130. J Biol Chem 277:10256-64 (2002) PMID:11782466
Kim JK et al. Crystal structures of glutaryl 7-aminocephalosporanic acid acylase: insight into autoproteolytic activation. Biochemistry 42:4084-93 (2003) PMID:12680762
